ITGB1+ITGA7
Organism: Homo sapiens

Ligands in cell-cell communication lists:
- LAMC1 (Laminin subunit gamma-1): listed by CellPhoneDB v5; Adhesion by Laminin; ligand-receptor
- TNC (Tenascin): listed by ICELLNET v2; Cell adhesion; PMID 14715956